Apelin receptor (gene APLNR, UniProt Q9JHG3, HMDBP12619); also called Angiotensin receptor-like 1, B78, G-protein coupled receptor APJ, GPCR34

Organism: Rattus norvegicus
Specific function: Receptor for apelin receptor early endogenous ligand (APELA) and apelin (APLN) hormones coupled to G proteins that inhibit adenylate cyclase activity (PubMed:11359874). Plays a key role in early development such as gastrulation, blood vessels formation and heart morphogenesis by acting as a receptor for APELA hormone. May promote angioblast migration toward the embryonic midline, i.e. the position of the future vessel formation, during vasculogenesis. Promotes sinus venosus (SV)-derived endothelial cells migration into the developing heart to promote coronary blood vessel development. Plays also a role in various processes in adults such as regulation of blood vessel formation, blood pressure, heart contractility and heart failure (By similarity).
Domains: 7tm_1 (PF00001)

Pathways
Apelin signaling pathway (map04371); Neuroactive ligand-receptor interaction (map04080)

Associated metabolites
Apelin

Gene Ontology
Biological process: negative regulation of cAMP-mediated signaling; heart looping; vascular associated smooth muscle cell differentiation; regulation of gap junction assembly; positive regulation of release of sequestered calcium ion into cytosol; coronary vasculature development; positive regulation of inhibitory G protein-coupled receptor phosphorylation; vasculogenesis; positive regulation of blood vessel endothelial cell proliferation involved in sprouting angiogenesis; endocardial cushion formation; aorta development; atrioventricular valve development; positive regulation of angiogenesis; venous blood vessel development; blood vessel development; heart development; angiogenesis; adult heart development; gastrulation; regulation of body fluid levels; ventricular septum morphogenesis; G-protein coupled receptor signaling pathway; positive regulation of histone deacetylation; negative regulation of gene expression
Cellular component: plasma membrane; membrane; integral to membrane
Molecular function: apelin receptor activity; G protein-coupled receptor activity; peptide binding

References
PMID 15489334, PMID 10777510, PMID 11004481, PMID 11146423, PMID 11359874